MNXR187809: reaction in the MetaNetX namespace

Reaction: N-terminal-glycine + L-methionine = an N-terminal-L-methionyl-glycyl-[protein] + H2O
Not balanced or not checked.
Compounds:
- N-terminal-glycine (MNXM1091391; seedM:cpd36354), C2H5NO*, charge 1, SMILES [*]C(=O)C[NH3+]
- L-methionine (MNXM738804; chebi:57844), C5H11NO2S, charge 0, SMILES CSCC[C@H]([NH3+])C(=O)[O-]
- an N-terminal-L-methionyl-glycyl-[protein] (MNXM167046; metacycM:L-methionyl-glycyl-Protein), C7H14N2O2S*, charge 1, SMILES [*]C(=O)CNC(=O)[C@@H]([NH3+])CCSC
- H2O (WATER; mnx:WATER), H2O, charge 0, SMILES [H]O[H]

The same reaction in each source database:
- ModelSEED rxn48096: H2O + L-methionyl-glycyl-Protein = L-Methionine + N-terminal-glycine
